Pathway figure: Resistance to BRAF inhibitors can occur through stromal extracellular signals (blue) leading to ERK reactivation upstream of MEK (orange) or to enhanced survival signaling(green)
Paper: Overcoming resistance to BRAF inhibitors. Imanol Arozarena, et al. Ann Transl Med. 2017 Oct;5(19):387. PMC5653517, Figure 1
Possible Homo sapiens genes, matched automatically to the figure's text: NF1, EGFR, ERBB3, IGF1R, BRAF, MITF

Caption: Resistance to BRAF inhibitors can occur through stromal extracellular signals (blue) leading to ERK reactivation upstream of MEK (orange) or to enhanced survival signaling(green). Pathway re-activation occurs through either activating NRAS mutations (*), loss of the RAS suppressor NF1, BRAF amplification or alternative splicing leading to BRAF truncations, overexpression or mutation of the MEK activators CRAF, MLK or COT/TPL2/MAP3K8 as well as MEK mutations (*). Enhanced survival signaling is brought about by the PI3K pathway [mutations in PI3K or AKT (*)] or for instance by over-expressed MITF. Stromal derived signals can emanate from fibroblasts or macrophages; thereby macrophages can release factors that directly act on melanoma cells or factors that activate fibroblasts.
